Possible Homo sapiens genes, matched automatically to the figure's text: C4B, C2, C4A, C3, TRIM21

Caption: Complement activation pathways and antibody neutralization effects of HAdV infection. Left part: IgM triggers the activation of the complement system via the classical pathway. When IgM attaches to HAdV, it causes conformational changes that lead to the binding of complement protein C1q to antibodies. Once bound, C1 cleaves complement proteins C2 and C4. As a result, C4b and C2b combine to form C3 invertase, known as C4b2b. The C4b2b complex then cleaves C3 into C3a and C3b. Right part: The virus-antibody complex recruits TRIM21 to bind to IgG. This binding allows for the targeted transportation of the virus-antibody complex to the proteasome through E3 activity. Created by http://www.Biorender.com
Paper: Immunological pathogenesis and treatment progress of adenovirus pneumonia in children. Yaowen Liang, et al. Ital J Pediatr. 2025;51(NA). PMC11715079, F2
Pathway figure: Complement activation pathways and antibody neutralization effects of HAdV infection
